ZNF600
Organism: Homo sapiens
Identifier: Q6ZNG1
Protein name: Zinc finger protein 600

Regulation collected from pathway and interaction resources:
- ATM (Serine-protein kinase ATM) acts on ZNF600 [SPIKE; PMID 17525332]
- E2F4 (Transcription factor E2F4) regulates transcription of ZNF600 [HTRIdb; PMID 17531812]
- Binding partners, no direction known: MAPK6 [SPIKE; PMID 20936779]

Intercellular roles and location: intracellular